ModelSEED model template for fungi. Each reaction is followed by the functional roles that bring it into a model.

L-Tyrosine <=> NH3 + 4-Coumarate (rxn00530; conditional)
H+ + 4-Coumarate <=> CO2 + 4-Vinylphenol (rxn02118; conditional)
NADPH + H+ + 4-Coumaroyl-CoA <=> NADP + CoA + p-Coumaraldehyde (rxn01181; conditional)
NADPH + H+ + p-Coumaraldehyde <=> NADP + p-Coumaryl alcohol (rxn02814; conditional)
  requires: cinnamyl-alcohol dehydrogenase (EC 1.1.1.195)
UDP-glucose + p-Coumaryl alcohol <=> UDP + H+ + p-Coumaryl alcohol 4-O-glucoside (rxn02815; conditional)
NADP + CoA + Caffeyl aldehyde <=> NADPH + H+ + Caffeoyl-CoA (rxn01425; conditional)
ATP + CoA + Caffeate <=> PPi + AMP + Caffeoyl-CoA (rxn01427; conditional)
ATP + CoA + (E)-Cinnamate <=> PPi + AMP + Cinnamoyl-CoA (rxn01613; conditional)
NADP + CoA + Cinnamaldehyde <=> NADPH + H+ + Cinnamoyl-CoA (rxn01815; conditional)
H2O + Sinapine <=> H+ + Choline + Sinapate (rxn01714; conditional)
ATP + CoA + Sinapate <=> PPi + AMP + Sinapoyl-CoA (rxn01590; conditional)
NADPH + H+ + Sinapoyl-CoA <=> NADP + CoA + Sinapaldehyde (rxn01589; conditional)
NADPH + H+ + Sinapaldehyde <=> NADP + Sinapyl alcohol (rxn02758; conditional)
  requires: cinnamyl-alcohol dehydrogenase (EC 1.1.1.195)
H2O + Syringin <=> D-Glucose + Sinapyl alcohol (rxn02574; conditional)
  requires: coniferin beta-glucosidase (EC 3.2.1.126)
O2 + Caffeate <=> 2 H+ + 3-(2-Carboxyethenyl)-cis,cis-muconate (rxn02413; conditional)
  requires: caffeate 3,4-dioxygenase (EC 1.13.11.22)
S-Adenosyl-L-methionine + Caffeate <=> S-Adenosyl-homocysteine + H+ + Ferulate (rxn02414; conditional)
ATP + CoA + Ferulate <=> PPi + AMP + Feruloyl-CoA (rxn01571; conditional)
NADP + CoA + Ferulaldehyde <=> NADPH + H+ + Feruloyl-CoA (rxn01570; conditional)
H+ + Caffeate <=> CO2 + 3,4-Dihydroxystyrene (rxn02415; conditional)
UDP-glucose + Scopoletin <=> UDP + H+ + Scopolin (rxn02568; conditional)
UDP-glucose + trans-2-Hydroxycinnamate <=> UDP + H+ + beta-D-Glucosyl-2-coumarate (rxn02634; conditional)
beta-D-Glucosyl-2-coumarate <=> beta-D-Glucosyl-2-coumarinate (rxn03203; conditional)
H+ + 2-Coumarinate <=> H2O + Rattex (rxn03403; gapfilling)
H2O + beta-D-Glucosyl-2-coumarinate <=> D-Glucose + 2-Coumarinate (rxn03402; conditional)
NADPH + H+ + Caffeyl aldehyde <=> NADP + Caffeyl alcohol (rxn04425; conditional)
  requires: cinnamyl-alcohol dehydrogenase (EC 1.1.1.195)
S-Adenosyl-L-methionine + Caffeyl alcohol <=> S-Adenosyl-homocysteine + H+ + Coniferol (rxn04429; conditional)
NADP + Coniferol <=> NADPH + H+ + Ferulaldehyde (rxn01887; conditional)
  requires: coniferyl-alcohol dehydrogenase (EC 1.1.1.194) OR cinnamyl-alcohol dehydrogenase (EC 1.1.1.195)
H2O + NAD + Ferulaldehyde <=> NADH + 2 H+ + Ferulate (rxn03970; conditional)
NADPH + O2 + H+ + Ferulate <=> H2O + NADP + 5-Hydroxyferulate (rxn02554; conditional)
S-Adenosyl-L-methionine + 5-Hydroxyferulate <=> S-Adenosyl-homocysteine + H+ + Sinapate (rxn01712; conditional)
UDP-glucose + Sinapate <=> UDP + 1-O-Sinapoyl-beta-D-glucose (rxn01713; conditional)
  requires: sinapate 1-glucosyltransferase (EC 2.4.1.120)
L-Malate + 1-O-Sinapoyl-beta-D-glucose <=> D-Glucose + Sinapoyl malate (rxn02382; conditional)
H2O + Coniferin <=> D-Glucose + Coniferol (rxn01889; conditional)
  requires: coniferin beta-glucosidase (EC 3.2.1.126)
S-Adenosyl-L-methionine + Caffeyl aldehyde <=> S-Adenosyl-homocysteine + H+ + Ferulaldehyde (rxn04428; conditional)
H2O + NADP + Ferulaldehyde <=> NADPH + 2 H+ + Ferulate (rxn03971; conditional)
S-Adenosyl-L-methionine + Isoeugenol <=> S-Adenosyl-homocysteine + H+ + Isomethyleugenol (rxn05007; conditional)
UDP-glucose + Coniferol <=> UDP + H+ + Coniferin (rxn01888; conditional)
D-Glucose + Sinapine <=> Choline + 1-O-Sinapoyl-beta-D-glucose (rxn02207; conditional)
UDP-glucose + Sinapyl alcohol <=> UDP + H+ + Syringin (rxn02575; conditional)
H2O + p-Coumaryl alcohol 4-O-glucoside <=> D-Glucose + p-Coumaryl alcohol (rxn02816; conditional)
  requires: coniferin beta-glucosidase (EC 3.2.1.126)
NADPH + H+ + 5-Hydroxyferuloyl-CoA <=> NADP + CoA + 5-Hydroxyconiferaldehyde (rxn04423; conditional)
NADPH + H+ + 5-Hydroxyconiferaldehyde <=> NADP + 5-Hydroxyconiferyl alcohol (rxn04424; conditional)
  requires: cinnamyl-alcohol dehydrogenase (EC 1.1.1.195)
S-Adenosyl-L-methionine + 5-Hydroxyconiferyl alcohol <=> S-Adenosyl-homocysteine + H+ + Sinapyl alcohol (rxn04431; conditional)
NADPH + O2 + H+ + Ferulaldehyde <=> H2O + NADP + 5-Hydroxyconiferaldehyde (rxn04426; conditional)
S-Adenosyl-L-methionine + 5-Hydroxyconiferaldehyde <=> S-Adenosyl-homocysteine + H+ + Sinapaldehyde (rxn04430; conditional)
H2O + NAD + Sinapaldehyde <=> NADH + 2 H+ + Sinapate (rxn05142; conditional)
NADPH + O2 + H+ + Coniferol <=> H2O + NADP + 5-Hydroxyconiferyl alcohol (rxn04427; conditional)
S-Adenosyl-L-methionine + 5-Hydroxyferuloyl-CoA <=> S-Adenosyl-homocysteine + H+ + Sinapoyl-CoA (rxn04432; conditional)
ATP + CoA + 5-Hydroxyferulate <=> PPi + AMP + 5-Hydroxyferuloyl-CoA (rxn04437; conditional)
H2O + NADP + Sinapaldehyde <=> NADPH + 2 H+ + Sinapate (rxn05143; conditional)

The pathway above is Phenylpropanoid biosynthesis.